Organism: Psychromonas sp. CNPT3
Source: RegPrecise 3
Regulator type: Transcription factor
Regulation mode: repressor
Size: 5 genes in 2 operons
Method: comparative genomics reconstruction; positions are relative to the first gene's start codon

Regulated operons:
- bioA. Site: CTGTCAACT-(14)-ACTTTACAA at -43 (score 7.5). Genes: bioA (PCNPT3_07370): Adenosylmethionine-8-amino-7-oxononanoate aminotransferase (EC 2.6.1.62).
- bioB-bioF-bioC-bioD. Site: TTGTAAAGT-(14)-AGTTGACAG at -97 (score 7.5). Genes: bioB (PCNPT3_07375): Biotin synthase (EC 2.8.1.6); bioF (PCNPT3_07380): 8-amino-7-oxononanoate synthase (EC 2.3.1.47); bioC (PCNPT3_07385): Biotin synthesis protein bioC; bioD (PCNPT3_07390): Dethiobiotin synthetase (EC 6.3.3.3).

Regulon: BirA regulon
Biological process: Biotin biosynthesis
Effector: Biotin
Regulator family: BirA
Regulator locus tag: PCNPT3_00511
Regulog: BirA - Psychromonadaceae/Aeromonadales
